stage II sporulation protein Q
KEGG ortholog K06386
Symbol: spoIIQ

[Functional classification]
  KEGG Orthology (KO) > Not Included in Pathway or Brite > Unclassified: signaling and cellular processes > Cell growth

[Genes in model organisms]
  Bacillus subtilis subsp. subtilis 168: spoIIQ

[Cross-references]
  COG: COG0739
  TC: 1.A.34.1.1

[References]
  Meisner J et al. A channel connecting the mother cell and forespore during bacterial endospore formation. Proc Natl Acad Sci U S A 105:15100-5 (2008) PMID:18812514
